RASGEF1A (RasGEF domain family, member 1A)
Signalling relations curated in SPIKE. Organism: Homo sapiens.

- Member of: RASGEFs (family)